# CTNNB1 (catenin beta 1)

Organism: Oryctolagus cuniculus
Source: PhosphoSitePlus regulatory sites

Modified sites with a known effect (2):
- S33 phosphorylation: QQQSYLDsGIHSGAT | function: protein degradation | process: cell differentiation, inhibited | PMID 34094857
- S552 phosphorylation: QDTQRRTsMGGTQQQ | function: intracellular localization | process: cell differentiation, induced | PMID 34094857

Protein type: Actin-binding; Cell adhesion; Motility/polarity/chemotaxis; Nuclear receptor co-regulator; Oncoprotein; Transcription factor
UniProt: XP_008258482
